SynGO synapse annotation of PAK1
GO-CAM causal activity model. Organism: Macaca mulatta.
Rationale: Fig4 and Fig5 show immunoreactivity in the dendrite and postsynaptic compartment of PAKalpha in hippocampus and neocortex. The labelling is not so prominent in proximity of the PSD. In Fig7 the localization of the ultrastructural label is quantified, less than 5% were located in presynaptic zones of axon terminals and 10% on the PSD itself. Approximately 60% of gold particles for both αPAK were present in a perisynaptic location the area within 45 nm from the dendritic cell membrane and 200 nm from the edge of the PSD.. Experimental description: Macaque monkey. M&M:"Two each of adult male or female monkeys (Macaca fascicularis).."
Gene products: PAK1

Annotated activities:
1. activity of PAK1 [electron microscopy, immunodetection assay: PMID 12012157]
   occurs in: postsynapse (part of neocortex) [PMID 12012157]
2. activity of PAK1 [electron microscopy, immunodetection assay: PMID 12012157]
   occurs in: postsynapse (part of hippocampal formation) [PMID 12012157]